Organism: Cyanidium caldarium (Red alga)

Member: Ferredoxin-dependent glutamate synthase, gene gltB, UniProt O19906, EC 1.4.7.1
  2 oxidized [2Fe-2S]-[ferredoxin] + 2 L-glutamate = L-glutamine + 2 reduced [2Fe-2S]-[ferredoxin] + 2-oxoglutarate + 2 H(+) [RHEA:12128]
  Cofactors: [3Fe-4S] cluster, FAD, FMN
  Location: Plastid, chloroplast stroma

Pathway: nitrogen metabolism (energy metabolism) in Cyanidium caldarium (Red alga).
